Reaction: H2O + HFPQFpSYSAS <-> Phosphate + HFPQFSYSAS (SABIO-RK)

Homo sapiens: phosphoprotein phosphatase (EC 3.1.3.16), PHLPP2 (Q6ZVD8). Source: Biochemical characterization of the phosphatase domain of the tumor suppressor PH domain leucine-rich repeat protein phosphatase (PMID 24892992).
  HFPQFpSYSAS + H2O => HFPQFSYSAS + Phosphate; rate law Michaelis-Menten; recombinant; pH 7.5, 25 °C; Km(HFPQFpSYSAS) 0.000139 ± 1e-06 M, kcat 1.1 ± 0.2 s^-1, kcat/Km(HFPQFpSYSAS) 8000 ± 2000 M^-1 s^-1, concentration(HFPQFpSYSAS) 0 to 0.0003 M
  HFPQFpSYSAS + H2O => Phosphate + HFPQFSYSAS; rate law Michaelis-Menten; recombinant; pH 7.5, 25 °C; concentration(HFPQFpSYSAS) 0 to 0.0003 M, Km(HFPQFpSYSAS) 4.05e-05 ± 3e-07 M, kcat/Km(HFPQFpSYSAS) 2.2e+04 ± 5000 M^-1 s^-1, kcat 0.9 ± 0.2 s^-1